TRNA-queuosine biosynthesis in Granulibacter bethesdensis (strain ATCC BAA-1260 / CGDNIH1)

Class: tRNA modification

Member: NADPH-dependent 7-cyano-7-deazaguanine reductase, gene queF (GbCGDNIH1_0291), UniProt Q0BVG3, EC 1.7.1.13
  7-aminomethyl-7-carbaguanine + 2 NADP(+) = 7-cyano-7-carbaguanine + 2 NADPH + 3 H(+) [RHEA:13409]
  Location: Cytoplasm
  Function: Catalyzes the NADPH-dependent reduction of 7-cyano-7-deazaguanine (preQ0) to 7-aminomethyl-7-deazaguanine (preQ1).
  Evidence for the pathway: by sequence model
Member: Queuine tRNA-ribosyltransferase, gene tgt (GbCGDNIH1_0290), UniProt Q0BVG4, EC 2.4.2.29
  7-aminomethyl-7-carbaguanine + guanosine(34) in tRNA = 7-aminomethyl-7-carbaguanosine(34) in tRNA + guanine [RHEA:24104]
  Cofactors: Zn(2+)
  Function: Catalyzes the base-exchange of a guanine (G) residue with the queuine precursor 7-aminomethyl-7-deazaguanine (PreQ1) at position 34 (anticodon wobble position) in tRNAs with GU(N) anticodons (tRNA-Asp, -Asn, -His and -Tyr). Catalysis occurs through a double-displacement mechanism. The nucleophile active site attacks the C1' of nucleotide 34 to detach the guanine base from the RNA, forming a covalent enzyme-RNA intermediate. The proton acceptor active site deprotonates the incoming PreQ1, allowing a nucleophilic attack on the C1' of the ribose to form the product. After dissociation, two additional enzymatic reactions on the tRNA convert PreQ1 to queuine (Q), resulting in the hypermodified nucleoside queuosine (7-(((4,5-cis-dihydroxy-2-cyclopenten-1-yl)amino)methyl)-7-deazaguanosine).
  Evidence for the pathway: by sequence model
